Organism: Homo sapiens

Steps (the source gives no order; links and order are inferred where one step's product is used by another):

(1)
Reaction: RPS6KA3 → RPS6KA3 {active}
Enzyme or catalyst: ERK1 (MAPK3)
Followed by: step 2

(2)
Reaction: CREB (CREB1) → CREB (CREB1) {active}
Location: nucleus
Enzyme or catalyst: RPS6KA3 {active}
Followed by: step 4

(3)
Reaction: CREB (CREB1) → CREB (CREB1) {active}
Location: nucleus
Enzyme or catalyst: PKA
Where:
  PKA = complex of PKA regulatory type II alpha (PRKAR2A), PKA regulatory type II beta (PRKAR2B), PKA catalytic gamma (PRKACG), PKA regulatory type I alpha (PRKAR1A), PKA catalytic beta (PRKACB), PKA regulatory type I beta (PRKAR1B)
Followed by: step 4

(4) Complex assembly
Reaction: c-JUN + c-FOS + 2 CREB (CREB1) {active} → c-FOS/c-JUN/CREB/CREB
Location: nucleus
Where:
  c-FOS/c-JUN/CREB/CREB = complex of c-FOS, c-JUN, 2 CREB (CREB1)
Followed by: step 5

(5) Gene expression
Product: Dynorphin
Location: extracellular region
Activated by: RNA POL II (POLR2A) [nucleus] | c-FOS/c-JUN/CREB/CREB [nucleus]
Inhibited by: DREAM/DREAM/DREAM/DREAM [nucleus]
Where:
  DREAM/DREAM/DREAM/DREAM = complex of 4 DREAM (KCNIP3)
Followed by: step 6

(6) Complex assembly
Reaction: Kappa opoid receptor (OPRK1) + Dynorphin [extracellular region] → Dynorphin/Kappa opoid receptor
Where:
  Dynorphin/Kappa opoid receptor = complex of Kappa opoid receptor (OPRK1), Dynorphin
Followed by: sensory perception of pain

(7) Transport
Reaction: calcium [extracellular region] → calcium
Followed by: step 8

(8) Transport
Reaction: calcium → calcium [cytoplasm]
Followed by: step 9

(9) Transport
Reaction: calcium [cytoplasm] → calcium [nucleus]
Followed by: step 10

(10)
Reaction: DREAM/DREAM/DREAM/DREAM → DREAM/DREAM/DREAM/DREAM {inactive}
Location: nucleus
Enzyme or catalyst: calcium
Where:
  DREAM/DREAM/DREAM/DREAM {inactive} = complex of 4 DREAM (KCNIP3)

(11)
Reaction: CREM → CREM {active} [cytoplasm]
Enzyme or catalyst: PKA
Followed by: step 12

(12) Transport
Reaction: CREM {active} [cytoplasm] → CREM {active} [nucleus]
Followed by: step 13

(13)
Reaction: DREAM/DREAM/DREAM/DREAM → DREAM/DREAM/DREAM/DREAM {inactive}
Location: nucleus
Enzyme or catalyst: CREM {active}

Genes (15): CREB1, CREM, FOS, JUN, KCNIP3, MAPK3, OPRK1, POLR2A, PRKACB, PRKACG, PRKAR1A, PRKAR1B, PRKAR2A, PRKAR2B, RPS6KA3

These steps make up the pathway: repression of pain sensation by the transcriptional regulator dream
BioCarta (as imported by the Pathway Interaction Database) dreampathway

Outcomes:
- sensory perception of pain: activated by: Dynorphin/Kappa opoid receptor